Text mining of the figure suggests these Homo sapiens genes: ATG7, ATG4B, ATG3, AMBRA1, ATG13, ULK1, ATG101, WIPI1, ATG10, ATG12, ATG5, ATG16L1, UVRAG

Caption: The autophagy signaling pathway. Activation of autophagy machinery commonly occurs in specific conditions (e.g., nutrient deprivation, infection, or cellular extrinsic stress). Therefore, the autophagic pathway has been engaged in the pathological processes of many age-related diseases. The mTORC1 phosphorylation by Rheb occurs under nutrient-rich conditions, with the consequent inhibition of the autophagy initiators ULK1/2 and ATG13. The ULK1 serine/threonine kinase complex (ULK1, ULK2) acts downstream of the mTOR signaling. ULK1/2 forms a large complex with the scaffold proteins FIP200, ATG101, and ATG13. In mammalian cells, VPS34 forms two heterotetrameric core complexes known as Class III PI3K complexes I and II. Complex I is composed of VPS34, VPS15, Beclin 1, and ATG14L, whereas complex II has UVRAG instead of ATG14L. Whereas the Class III PI3K complex I is required for autophagy initiation, complex II promotes autophagosome maturation and endocytic trafficking. The elongation of the phagophore membrane is driven by two ubiquitin-like conjugation systems: the ATG5-ATG12-ATG16L conjugation system and the LC3-PE conjugation system. Eventually, autophagic vesicles transit towards lysosomes where cargo is degraded (steps 1 to 5). 1: Phagophore formation; 2: Autophagosome formation and maturation; 3: Autophagosome fusion with lysosomes; 4: Autolysosome formation and maturation; and 5: Degradation and recycling of cellular components. Figure created with BioRender.com.
Paper: Autophagy-targeted therapy to modulate age-related diseases: Success, pitfalls, and new directions. Waleska Kerllen Martins, et al. Curr Res Pharmacol Drug Discov. 2021;2:100033. PMC8663935, F2
Pathway figure: Autophagy-targeted therapy to modulate age-related diseases: Success, pitfalls, and new directions
